EC 3.2.1.21: beta-glucosidase (BRENDA) (part 20 of 32)
Reaction: Hydrolysis of terminal, non-reducing beta-D-glucosyl residues with release of beta-D-glucose

Protein in Talaromyces verruculosus: studied in [Korotkova 2009]
Substrates and products in Talaromyces verruculosus: 4-nitrophenyl beta-D-glucopyranoside + H2O -> 4-nitrophenol + D-glucopyranose (low activity) [Korotkova 2009]; alpha-sophorose + H2O -> beta-D-glucose [Korotkova 2009]; beta-gentiobiose + H2O -> beta-D-glucose [Korotkova 2009]; beta-glucan + H2O -> ? [Korotkova 2009]; cellobiose + H2O -> 2 beta-D-glucose (low activity, the specific activity towards cellobiose is lower than towards 4-nitrophenyl-beta-D-glucopyranoside) [Korotkova 2009]; cellohexaose + H2O -> beta-D-glucose [Korotkova 2009]; cellopentaose + H2O -> 5 D-glucose [Korotkova 2009]; cellotetraose + 3 H2O -> 4 beta-D-glucose [Korotkova 2009]; cellotriose + H2O -> 3 D-glucose [Korotkova 2009]; laminaribiose + H2O -> 2 beta-D-glucose [Korotkova 2009]; laminarin + H2O -> beta-D-glucose + ? (highest specific activity) [Korotkova 2009]; laminaritriose + 2 H2O -> 3 beta-D-glucose [Korotkova 2009]; no activity towards carboxymethylcellulose [Korotkova 2009]
Inhibitors (-) in Talaromyces verruculosus: D-glucose (competitive inhibition) [Korotkova 2009]
Ki in Talaromyces verruculosus: 0.93 mM for D-glucose (at pH 5.0 and 40°C) [Korotkova 2009]
KM in Talaromyces verruculosus: 0.44 mM for 4-nitrophenyl-beta-D-glucopyranoside (at pH 5.0 and 40°C) [Korotkova 2009]; 1.2 mM for cellobiose (at pH 5.0 and 40°C) [Korotkova 2009]
kcat in Talaromyces verruculosus: 89 s-1 for cellobiose (at pH 5.0 and 40°C) [Korotkova 2009]; 160 s-1 for 4-nitrophenyl-beta-D-glucopyranoside (at pH 5.0 and 40°C) [Korotkova 2009]
Specific activity in Talaromyces verruculosus: 3 µmol/min/mg (using carboxymethylcellulose as substrate, at pH 5.0 and 50°C) [Korotkova 2009]; 3-8 µmol/min/mg (using alpha-sophorose as substrate, at pH 5.0 and 40°C) [Korotkova 2009]; 7 µmol/min/mg (using beta-gentiobiose as substrate, at pH 5.0 and 40°C) [Korotkova 2009]; 36 µmol/min/mg (using laminaritriose as substrate, at pH 5.0 and 40°C) [Korotkova 2009]; 52 µmol/min/mg (using beta-glucan as substrate, at pH 5.0 and 50°C) [Korotkova 2009]; 54 µmol/min/mg (using cellobiose as substrate, at pH 5.0 and 40°C) [Korotkova 2009]; 54 µmol/min/mg (using cellopentaose as substrate, at pH 5.0 and 40°C) [Korotkova 2009]; 55 µmol/min/mg (using cellohexaose as substrate, at pH 5.0 and 40°C) [Korotkova 2009]; 55 µmol/min/mg (using cellotetraose as substrate, at pH 5.0 and 40°C) [Korotkova 2009]; 56 µmol/min/mg (using cellotriose as substrate, at pH 5.0 and 40°C) [Korotkova 2009]; 57 µmol/min/mg (using laminaribiose as substrate, at pH 5.0 and 40°C) [Korotkova 2009]; 83 µmol/min/mg (using 4-nitrophenyl-beta-D-glucopyranoside as substrate, at pH 5.0 and 40°C) [Korotkova 2009]; 102 µmol/min/mg (using laminarin as substrate, at pH 5.0 and 50°C) [Korotkova 2009]
Molecular weight in Talaromyces verruculosus: 116000 Da (SDS-PAGE) [Korotkova 2009]
pH optimum in Talaromyces verruculosus: 5 (at 40°C) [Korotkova 2009]
Temperature optimum in Talaromyces verruculosus: 60 °C (at pH 5.0) [Korotkova 2009]
Temperature range in Talaromyces verruculosus: 40-80 °C [Korotkova 2009]
Thermal stability in Talaromyces verruculosus: 30-40 °C (stable at 30°C retaining 90% of the original activity for more than 24 h, after 3 h of incubation at 40°C the enzyme loses 70-85% of its activity, after 1 h of incubation at 50°C the enzyme retains 20% of its activity) [Korotkova 2009]
Purification in Talaromyces verruculosus: ammonium sulfate precipitation, Source 15Q column chromatography, Biogel P4 gel filtration, and Source 15 isopropyl column chromatography [Korotkova 2009]
Names used in Talaromyces verruculosus: beta-D-glucoside glucohydrolase [Korotkova 2009]

Protein in Fusarium proliferatum: studied in [Su 2009]
Substrates and products in Fusarium proliferatum: 4-chlorophenyl beta-D-glucopyranoside + H2O -> ? (227% activity compared to ginsenoside Rg3) [Su 2009]; 4-hydroxybenzyl beta-D-glucopyranoside + H2O -> ? (551% activity compared to ginsenoside Rg3) [Su 2009]; 4-methoxybenzyl beta-D-glucopyranoside + H2O -> ? (73.2% activity compared to ginsenoside Rg3) [Su 2009]; 4-nitrophenyl beta-D-glucopyranoside + H2O -> 4-nitrophenol + D-glucopyranose (very low activity) [Su 2009]; barbaloin + H2O -> ? (63% activity compared to ginsenoside Rg3) [Su 2009]; butyl beta-D-glucopyranoside + H2O -> ? (39% activity compared to ginsenoside Rg3) [Su 2009]; cyclopentyl beta-D-glucopyranoside + H2O -> ? (65.9% activity compared to ginsenoside Rg3) [Su 2009]; esculin hydrate + H2O -> ? (31.7% activity compared to ginsenoside Rg3) [Su 2009]; ethyl beta-D-glucopyranoside + H2O -> ? (14.6% activity compared to ginsenoside Rg3) [Su 2009]; ginsenoside Rg3 + H2O -> ginsenoside Rh2 + D-glucose (100% activity, the enzyme hydrolyzes the 3-C, beta-(1-2)-glucoside of ginsenoside Rg3 to produce ginsenoside Rh2, but does not sequentially hydrolyze the beta-D-glucosidic bond of ginsenoside Rh2) [Su 2009]; hexyl beta-D-glucopyranoside + H2O -> ? (53.7% activity compared to ginsenoside Rg3) [Su 2009]; isopropyl beta-D-glucopyranoside + H2O -> ? (9.8% activity compared to ginsenoside Rg3) [Su 2009]; the purified enzyme exhibits almost no activity towards cellobiose and 4-nitrophenyl-beta-D-galactopyranoside, the enzyme does not hydrolyze 4-bromophenyl beta-D-glucopyranoside and ginsenoside Rh2 after incubation at 50°C for 24 h [Su 2009]; propenyl beta-D-glucopyranoside + H2O -> ? (26.8% activity compared to ginsenoside Rg3) [Su 2009]; propyl beta-D-glucopyranoside + H2O -> ? (31.7% activity compared to ginsenoside Rg3) [Su 2009]; salidroside + H2O -> ? (51.2% activity compared to ginsenoside Rg3) [Su 2009]
Metals and ions in Fusarium proliferatum: Co2+ (114% relative activity at 10 mM) [Su 2009]; the enzyme is not apparently affected by heavy metal salts, such as Cu2+ and Fe3+ [Su 2009]
Inhibitors (-) in Fusarium proliferatum: Ca2+ (73% residual activity at 10 mM) [Su 2009]; EDTA (67% residual activity at 10 mM) [Su 2009]; Mg2+ (75% residual activity at 10 mM) [Su 2009]; Mn2+ (77% residual activity at 10 mM) [Su 2009]; Ni2+ (74% residual activity at 10 mM) [Su 2009]; Zn2+ (92% residual activity at 10 mM) [Su 2009]
KM in Fusarium proliferatum: 2.37 mM for ginsenoside Rg3 (in NaAc/HAc buffer (0.2 M, pH 5.0), at 50°C) [Su 2009]
Specific activity in Fusarium proliferatum: 0.000081 µmol/min/mg (crude extract, at pH 5.0 and 50°C) [Su 2009]; 0.041 µmol/min/mg (after 506fold purification, at pH 5.0 and 50°C) [Su 2009]
Subunits in Fusarium proliferatum: homodimer (2 * 39100, SDS-PAGE) [Su 2009]
Molecular weight in Fusarium proliferatum: 39100 Da (2 * 39100, SDS-PAGE) [Su 2009]; 78700 Da (gel filtration) [Su 2009]
pH optimum in Fusarium proliferatum: 5 [Su 2009]
pH range in Fusarium proliferatum: 4-6 [Su 2009]
Temperature optimum in Fusarium proliferatum: 50 °C [Su 2009]
Temperature range in Fusarium proliferatum: 40-60 °C [Su 2009]
pI in Fusarium proliferatum: 4.4 (isoelectric focusing) [Su 2009]
pH stability in Fusarium proliferatum: 4-6.5 (the enzyme activity remains more than 70% after incubating at pH 4.0-6.5 at 4°C for 24 h) [Su 2009]
Thermal stability in Fusarium proliferatum: 60 °C (stable at temperatures below 60°C. The half-lives of the purified enzyme at 30, 40, 50, 60 and 70°C are 141.4, 90.0, 58.7, 27.1 and 1.4 h, respectively) [Su 2009]
Purification in Fusarium proliferatum: ammonium sulfate precipitation, butyl-Toyopearl 650M column chromatography, DEAE-Toyopearl 650M column chromatography, TSK gel filtration [Su 2009]
Names used in Fusarium proliferatum: FPG [Su 2009]

Protein in Ruminococcus albus: studied in [Honda 1988, Ohmiya 1985]
Natural substrates and products in Ruminococcus albus: 4-O-beta-D-glucopyranosyl-D-glucose + H2O -> beta-D-glucose + D-glucose (cellobiose) [Honda 1988, Ohmiya 1985]; 4-O-beta-D-glucopyranosyl-D-glucose + H2O -> beta-D-glucose + D-glucose (activity 60fold less than for 4-nitrophenyl-beta-D-glucopyranoside) [Honda 1988]; cellopentaose + 4 H2O -> 5 D-glucose [Ohmiya 1985]; cellotetraose + 3 H2O -> 4 D-glucose [Ohmiya 1985]; cellotriose + 2 H2O -> 3 D-glucose [Ohmiya 1985]
Substrates and products in Ruminococcus albus: 4-methylumbelliferyl-beta-D-cellobioside + H2O -> 4-methylumbelliferone + beta-D-glucose [Honda 1988]; 4-methylumbelliferyl-beta-D-glucoside + H2O -> 4-methylumbelliferone + beta-D-glucose [Honda 1988]; 4-nitrophenyl beta-cellobioside + 2 H2O -> 4-nitrophenol + 2 beta-D-glucose [Honda 1988]; 4-nitrophenyl beta-D-glucopyranoside + H2O -> 4-nitrophenol + D-glucopyranose (best substrate) [Honda 1988]; 4-nitrophenyl beta-cellobioside + 2 H2O -> 4-nitrophenol + 2 beta-D-glucose (cleaves beta-glucosidic linkages one by one at the non-reducing end only) [Ohmiya 1985]; 4-nitrophenyl beta-D-glucopyranoside + H2O -> 4-nitrophenol + D-glucopyranose [Ohmiya 1985]; cellobiose + H2O -> 2 beta-D-glucose [Ohmiya 1985]
Activators (+) in Ruminococcus albus: 2-mercaptoethanol (slight activation at 1 mM) [Ohmiya 1985]; Cysteine hydrochloride (slight activation at 1 mM) [Ohmiya 1985]; dithiothreitol (slight activation at 1 mM) [Ohmiya 1985]; GSH (slight activation at 1 mM) [Ohmiya 1985]
Inhibitors (-) in Ruminococcus albus: Cu2+ (remarkably inhibition at 1 mM) [Ohmiya 1985]; Hg2+ (remarkable inhibition at 1 mM) [Ohmiya 1985]; iodoacetoamide (strong inhibition at 1 mM) [Ohmiya 1985]; p-chloromercuribenzoic acid (strong inhibition at 1 mM) [Ohmiya 1985]; Zn2+ (remarkable inhibition at 1 mM) [Ohmiya 1985]
KM in Ruminococcus albus: 2.2 mM for 4-nitrophenyl-beta-D-glucopyranoside [Ohmiya 1985]; 26 mM for cellobiose [Ohmiya 1985]
Specific activity in Ruminococcus albus: 13 µmol/min/mg [Ohmiya 1985]
Localisation in Ruminococcus albus: cell associated [Ohmiya 1985]
Source tissue in Ruminococcus albus: cell culture [Ohmiya 1985]
Post-translational modification in Ruminococcus albus: glycoprotein (12% carbohydrate content) [Ohmiya 1985]
Subunits in Ruminococcus albus: monomer (1 * 82000, SDS-PAGE) [Ohmiya 1985]
Molecular weight in Ruminococcus albus: 85000 Da (gel filtration) [Honda 1988]; 82000 Da (gel filtration, SDS-PAGE) [Ohmiya 1985]
pH optimum in Ruminococcus albus: 6-6.5 [Honda 1988]; 6.5 [Ohmiya 1985]
Temperature optimum in Ruminococcus albus: 37 °C [Honda 1988]; 30-35 °C [Ohmiya 1985]
Thermal stability in Ruminococcus albus: 37 °C (stable below) [Ohmiya 1985]
Cloning in Ruminococcus albus: expression in Escherichia coli [Honda 1988]
Purification in Ruminococcus albus: to homogeneity, recombinant enzyme [Honda 1988]; to homogeneity, chromatography steps [Ohmiya 1985]

Protein in Thermobifida fusca: gene bglC [Jeoh 2005]
Reaction and mechanism in Thermobifida fusca: celloheptaose + 6 H2O = 7 beta-D-glucose (reaction and kinetic mechanisms) [Jeoh 2005]
Substrates and products in Thermobifida fusca: D-cellobiose + H2O -> beta-D-glucose [Jeoh 2005]
Ki in Thermobifida fusca: substrate inhibition kinetics of wild-type and mutant enzymes, overview [Jeoh 2005]
KM in Thermobifida fusca: thermodynamics and kinetics of wild-type and mutant enzymes, isothermal titration microcalorimetry [Jeoh 2005]; 0.19 mM for D-cellobiose (pH 7.2, 25°C, recombinant mutant A433V) [Jeoh 2005]; 0.21 mM for D-cellobiose (pH 7.2, 25°C, recombinant mutant N317Y) [Jeoh 2005]; 0.22 mM for D-cellobiose (pH 7.2, 25°C, recombinant wild-type enzyme) [Jeoh 2005]; 0.23 mM for D-cellobiose (pH 7.2, 25°C, recombinant mutant N439S) [Jeoh 2005]; 0.31 mM for D-cellobiose (pH 7.2, 25°C, recombinant mutant L444F) [Jeoh 2005]; 0.4 mM for D-cellobiose (pH 7.2, 25°C, recombinant mutant S319C) [Jeoh 2005]; 0.41 mM for D-cellobiose (pH 7.2, 25°C, recombinant mutant N317Y/L444F) [Jeoh 2005]; 0.63 mM for D-cellobiose (pH 7.2, 25°C, recombinant mutant N178I) [Jeoh 2005]; 0.66 mM for D-cellobiose (pH 7.2, 25°C, recombinant mutant N317Y/N439S) [Jeoh 2005]; 1.01 mM for D-cellobiose (pH 7.2, 25°C, recombinant mutant N317Y/L444F/A433V) [Jeoh 2005]
kcat in Thermobifida fusca: 1.6 s-1 for D-cellobiose (pH 7.2, 25°C, recombinant mutant L444F) [Jeoh 2005]; 4.3 s-1 for D-cellobiose (pH 7.2, 25°C, recombinant mutant N317Y/N439S) [Jeoh 2005]; 12.3 s-1 for D-cellobiose (pH 7.2, 25°C, recombinant mutant A433V) [Jeoh 2005]; 14 s-1 for D-cellobiose (pH 7.2, 25°C, recombinant mutant N317Y) [Jeoh 2005]; 16.3 s-1 for D-cellobiose (pH 7.2, 25°C, recombinant wild-type enzyme) [Jeoh 2005]; 16.8 s-1 for D-cellobiose (pH 7.2, 25°C, recombinant mutant N317Y/L444F) [Jeoh 2005]; 19.2 s-1 for D-cellobiose (pH 7.2, 25°C, recombinant mutant N317Y/L444F/A433V) [Jeoh 2005]; 21 s-1 for D-cellobiose (pH 7.2, 25°C, recombinant mutant S319C) [Jeoh 2005]; 22.3 s-1 for D-cellobiose (pH 7.2, 25°C, recombinant mutant N178I) [Jeoh 2005]; 29.5 s-1 for D-cellobiose (pH 7.2, 25°C, recombinant mutant N439S) [Jeoh 2005]; 111.3 s-1 for D-cellobiose (pH 7.2, 25°C, recombinant mutant S319C) [Jeoh 2005]
Variants in Thermobifida fusca: A433V (random mutagenesis, identification of the thermostable mutant, kinetics in comparison to the wild-type enzyme) [Jeoh 2005]; L444F (random mutagenesis, identification of the thermostable mutant, kinetics in comparison to the wild-type enzyme) [Jeoh 2005]; N178I (random mutagenesis, identification of the thermostable mutant, substrate-saturation study, binding of a second substrate molecule increases the turnover with D-cellobiose) [Jeoh 2005]; N317Y (random mutagenesis, identification of the thermostable mutant, kinetics in comparison to the wild-type enzyme) [Jeoh 2005]; N317Y/L444F (random mutagenesis, identification of the thermostable mutant, substrate-saturation study, binding of a second substrate molecule increases the turnover with D-cellobiose) [Jeoh 2005]; N317Y/L444F/A422V (random mutagenesis, identification of the thermostable mutant, substrate-saturation study, binding of a second substrate molecule increases the turnover with D-cellobiose) [Jeoh 2005]; N439S (random mutagenesis, identification of the thermostable mutant, kinetics in comparison to the wild-type enzyme) [Jeoh 2005]; S319C (random mutagenesis, identification of the thermostable mutant, the mutant shows highly increased thermotolerance and activity with D-cellobiose compared to the wild-type enzyme) [Jeoh 2005]
pH optimum in Thermobifida fusca: 7.2 (assay at) [Jeoh 2005]
Temperature optimum in Thermobifida fusca: 25 °C (assay at) [Jeoh 2005]
Thermal stability in Thermobifida fusca: thermostability of wild-type and mutant enzymes, overview [Jeoh 2005]
Cloning in Thermobifida fusca: expression of wild-type and mutant BglC in Escherichia coli [Jeoh 2005]
Names used in Thermobifida fusca: BglC [Jeoh 2005]

Protein in Periconia sp.: A9UIG0 [Harnpicharnchai 2008, Yan 2013]; studied in [Singhania 2013]
Natural substrates and products in Periconia sp.: cellulose + H2O -> ? [Singhania 2013]
Substrates and products in Periconia sp.: 4-methylumbelliferyl beta-D-cellobioside + 2 H2O -> 4-methylumbelliferol + 2 D-glucose [Harnpicharnchai 2008]; 4-nitrophenyl alpha-D-glucopyranoside + H2O -> 4-nitrophenol + D-glucose [Harnpicharnchai 2008]; 4-nitrophenyl beta-D-arabinopyranoside + H2O -> 4-nitrophenol + D-arabinose [Harnpicharnchai 2008]; 4-nitrophenyl beta-D-fucopyranoside + H2O -> 4-nitrophenol + D-fucose [Harnpicharnchai 2008]; 4-nitrophenyl beta-D-glucopyranoside + H2O -> 4-nitrophenol + D-glucose [Harnpicharnchai 2008]; 4-nitrophenyl beta-D-xylopyranoside + H2O -> 4-nitrophenol + D-xylose [Harnpicharnchai 2008]; 4-nitrophenyl-alpha-D-xylopyranoside + H2O -> 4-nitrophenol + D-xylose [Harnpicharnchai 2008]; cellobiose + H2O -> 2 D-glucose [Harnpicharnchai 2008]; enzyme is able to hydrolyze rice straw into simple sugars [Harnpicharnchai 2008]
Inhibitors (-) in Periconia sp.: Ba2+ (1 mM, 58% residual activity) [Harnpicharnchai 2008]; Cu2+ (1 mM, 5.1% residual activity) [Harnpicharnchai 2008]; Fe2+ (1 mM, 30% residual activity) [Harnpicharnchai 2008]; Zn2+ (1 mM, 51% residual activity) [Harnpicharnchai 2008]
KM in Periconia sp.: 0.04 mM for 4-methylumbelliferyl beta-D-cellobioside (pH 5.0, 40°C) [Harnpicharnchai 2008]; 0.19 mM for 4-nitrophenyl-beta-D-glucopyranoside (pH 5.0, 40°C) [Harnpicharnchai 2008]; 0.5 mM for cellobiose (pH 5.0, 40°C) [Harnpicharnchai 2008]; 4.73 mM for 4-nitrophenyl-alpha-D-glucopyranoside (pH 5.0, 40°C) [Harnpicharnchai 2008]; 11.57 mM for 4-nitrophenyl-beta-D-xylopyranoside (pH 5.0, 40°C) [Harnpicharnchai 2008]; 22.5 mM for 4-nitrophenyl-beta-D-fucopyranoside (pH 5.0, 40°C) [Harnpicharnchai 2008]
pH optimum in Periconia sp.: 5 (and 6) [Harnpicharnchai 2008]; 6 (and 5) [Harnpicharnchai 2008]; 5-7 [Singhania 2013]
Temperature optimum in Periconia sp.: 70 °C [Harnpicharnchai 2008, Singhania 2013]
pH stability in Periconia sp.: 8 (and above, 2 h, no loss of activity) [Harnpicharnchai 2008]
Thermal stability in Periconia sp.: thermostability is improved in presence of cellobiose, glucose, or sucrose [Harnpicharnchai 2008]; 70 °C (1.5 h, 60% residual activity) [Harnpicharnchai 2008]
Storage in Periconia sp.: 4°C, MOPS buffer pH 6.0, stable for at least 6 months [Harnpicharnchai 2008]
Organic solvents in Periconia sp.: 2-propanol (at 10%, 107%, at 50%, 0.2% of initial activity, respectively) [Harnpicharnchai 2008]; Ethanol (at 10%, 127%, at 50%, 0.6% of initial activity, respectively) [Harnpicharnchai 2008]; Methanol (at 10%, 121%, at 50%, 1.3% of initial activity, respectively) [Harnpicharnchai 2008]
Cloning in Periconia sp.: expressed in Pichia pastoris [Singhania 2013]; expressed in Trichoderma reesei strain QM9414 [Singhania 2013]
Application in Periconia sp.: synthesis (enzyme is able to hydrolyze rice straw into simple sugars) [Harnpicharnchai 2008]; industry (beta-glucosidase is a key enzyme involved in sugar-enzyme platform for fuel ethanol production from lignocellulosic biomass) [Singhania 2013]
Names used in Periconia sp.: beta-D-glucoside glucohydrolase [Singhania 2013]; Bgl [Singhania 2013]

Protein in Physarum polycephalum: studied in [Hayase 2008]
Substrates and products in Physarum polycephalum: 2-nitrophenyl beta-D-glucopyranoside + H2O -> 2-nitrophenol + beta-D-glucose [Hayase 2008]; 4-nitrophenyl beta-D-glucopyranoside + H2O -> 4-nitrophenol + beta-D-glucose [Hayase 2008]; cellobiose + H2O -> 2 beta-D-glucose [Hayase 2008]; cellohexaose + 5 H2O -> 6 D-glucose [Hayase 2008]; gentiobiose + H2O -> 2 beta-D-glucose [Hayase 2008]
Inhibitors (-) in Physarum polycephalum: castanospermine [Hayase 2008]; D-glucono-1,5-lactone [Hayase 2008]
IC50 in Physarum polycephalum: 0.03 mM for castanospermine (pH 4.5, 37°C, both 13000 Da and 230000 Da form) [Hayase 2008]; 0.16 mM for D-glucono-1,5-lactone (pH 4.5, 37°C, both 13000 Da and 230000 Da form) [Hayase 2008]
KM in Physarum polycephalum: 0.1 mM for 4-nitrophenyl beta-D-glucopyranoside (130000 Da form, pH 4.5, 37°C) [Hayase 2008]; 0.1 mM for 2-nitrophenyl beta-D-glucopyranoside (130000 Da form, pH 4.5, 37°C) [Hayase 2008]; 0.11 mM for 2-nitrophenyl beta-D-glucopyranoside (230000 Da form, pH 4.5, 37°C) [Hayase 2008]; 0.19 mM for 4-nitrophenyl beta-D-glucopyranoside (230000 Da form, pH 4.5, 37°C) [Hayase 2008]; 0.2 mM for cellohexaose (230000 Da form, pH 4.5, 37°C) [Hayase 2008]; 0.26 mM for cellohexaose (130000 Da form, pH 4.5, 37°C) [Hayase 2008]; 0.43 mM for gentiobiose (130000 Da form, pH 4.5, 37°C) [Hayase 2008]; 0.52 mM for gentiobiose (230000 Da form, pH 4.5, 37°C) [Hayase 2008]; 5.26 mM for cellobiose (230000 Da form, pH 4.5, 37°C) [Hayase 2008]; 9.41 mM for cellobiose (130000 Da form, pH 4.5, 37°C) [Hayase 2008]
kcat in Physarum polycephalum: 1 s-1 for 2-nitrophenyl beta-D-glucopyranoside (230000 Da form, pH 4.5, 37°C) [Hayase 2008]; 5 s-1 for cellohexaose (230000 Da form, pH 4.5, 37°C) [Hayase 2008]; 8 s-1 for cellohexaose (130000 Da form, pH 4.5, 37°C) [Hayase 2008]; 13 s-1 for 2-nitrophenyl beta-D-glucopyranoside (130000 Da form, pH 4.5, 37°C) [Hayase 2008]; 13 s-1 for 4-nitrophenyl beta-D-glucopyranoside (230000 Da form, pH 4.5, 37°C) [Hayase 2008]; 17 s-1 for gentiobiose (230000 Da form, pH 4.5, 37°C) [Hayase 2008]; 20 s-1 for gentiobiose (130000 Da form, pH 4.5, 37°C) [Hayase 2008]; 37 s-1 for cellobiose (230000 Da form, pH 4.5, 37°C) [Hayase 2008]; 103 s-1 for cellobiose (130000 Da form, pH 4.5, 37°C) [Hayase 2008]; 110 s-1 for 4-nitrophenyl beta-D-glucopyranoside (130000 Da form, pH 4.5, 37°C) [Hayase 2008]
Localisation in Physarum polycephalum: membrane [Hayase 2008]
Subunits in Physarum polycephalum: enzyme exists in a 130000 Da and in a 230000 Da form. Kinetic data for some substrates are different for the two forms, while no difference is observed in optimum pH and temperature [Hayase 2008]; oligomer (x * 130000, calculated, x * 130000, SDS-PAGE, and x * 230000, SDS-PAGE of enzyme purified in presence of Ca2+ or enzyme in crude extract) [Hayase 2008]
Molecular weight in Physarum polycephalum: 130000 Da (x * 130000, calculated, x * 130000, SDS-PAGE, and x * 230000, SDS-PAGE of enzyme purified in presence of Ca2+ or enzyme in crude extract) [Hayase 2008]; 230000 Da (x * 130000, calculated, x * 130000, SDS-PAGE, and x * 230000, SDS-PAGE of enzyme purified in presence of Ca2+ or enzyme in crude extract) [Hayase 2008]
pH optimum in Physarum polycephalum: 4.5 (both 13000 Da and 230000 Da form) [Hayase 2008]
Temperature optimum in Physarum polycephalum: 60 °C (both 13000 Da and 230000 Da form) [Hayase 2008]
Thermal stability in Physarum polycephalum: 60 °C (30% residual activity, both 13000 Da and 230000 Da form) [Hayase 2008]

Protein in Thermofilum pendens: Tpen_1494 (A1S0B1) [Li 2012]
Substrates and products in Thermofilum pendens: 4-nitrophenyl beta-D-glucopyranoside + H2O -> 4-nitrophenol + beta-D-glucose (when the enzyme iss incubated with 4-nitrophenyl-beta-D-glucopyranoside in the presence of ethanol and propanol, the glucose moiety is transferred to acceptor alcohols) [Li 2012]; 4-O-alpha-D-mannopyranosyl-D-mannopyranose + H2O -> 2 D-mannose [Li 2012]; cellobiose + H2O -> 2 beta-D-glucose [Li 2012]; genistin + H2O -> beta-D-glucose + genistein (genistin solubilized in 10-40% dimethylsulfoxide is hydrolyzed to genistein with nearly 99% conversion, indicating that high concentrations of the water-insoluble isoflavone glycoside can be treated by the enzyme) [Li 2012]
Metals and ions in Thermofilum pendens: Co2+ (5 mM, 2fold activation) [Li 2012]; Cu2+ (5 mM, 1.1fold activation) [Li 2012]; Mn2+ (5 mM, 1.5fold activation) [Li 2012]; Zn2+ (5 mM, 1.5fold activation) [Li 2012]
Activators (+) in Thermofilum pendens: ethanol (10%, 1.1fold activation) [Li 2012]; methanol (10%, 1.1fold activation) [Li 2012]
Inhibitors (-) in Thermofilum pendens: dimethyl sulfoxide (30% 25% inhibition. 40% 47% inhibition. 50% 68% inhibition) [Li 2012]
KM in Thermofilum pendens: 0.147 mM for 4-O-alpha-D-mannopyranosyl-D-mannopyranose (pH 3.5, 90°C) [Li 2012]; 0.149 mM for cellobiose (pH 3.5, 90°C) [Li 2012]; 0.189 mM for 4-nitrophenyl beta-D-glucopyranoside (pH 3.5, 90°C) [Li 2012]
kcat in Thermofilum pendens: 0.038 s-1 for 4-O-alpha-D-mannopyranosyl-D-mannopyranose (pH 3.5, 90°C) [Li 2012]; 0.317 s-1 for cellobiose (pH 3.5, 90°C) [Li 2012]; 0.577 s-1 for 4-nitrophenyl beta-D-glucopyranoside (pH 3.5, 90°C) [Li 2012]
kcat/KM in Thermofilum pendens: 0.26 mM-1 s-1 for 4-O-alpha-D-mannopyranosyl-D-mannopyranose (pH 3.5, 90°C) [Li 2012]; 2.13 mM-1 s-1 for cellobiose (pH 3.5, 90°C) [Li 2012]; 3.05 mM-1 s-1 for 4-nitrophenyl beta-D-glucopyranoside (pH 3.5, 90°C) [Li 2012]
Specific activity in Thermofilum pendens: 7.6 µmol/min/mg (crude extract of recombinant Escherichia coli, pH 3.5, 90°C) [Li 2012]
Subunits in Thermofilum pendens: x * 77800, SDS-PAGE [Li 2012]
Molecular weight in Thermofilum pendens: 77800 Da (x * 77800, SDS-PAGE) [Li 2012]
pH optimum in Thermofilum pendens: 3.5 (incubation at 90°C) [Li 2012]
pH range in Thermofilum pendens: 3-5 (pH 3.0: about 50% of maximal activity, pH 5.0: about 80% of maximal activity) [Li 2012]
Temperature optimum in Thermofilum pendens: 90 °C [Li 2012]
Temperature range in Thermofilum pendens: 60-100 °C (60°C: about 70% of maximal activity, 100°C: about 75% of maxim al activity) [Li 2012]
pH stability in Thermofilum pendens: 3.5-4 (90°C, 1 or 2 h, more than 80% of the maximum activity is retained) [Li 2012]; 4.5-6 (90°C, 1 or 2 h, 60% of the activity is retained) [Li 2012]
Thermal stability in Thermofilum pendens: most heat stable under extremely acidic conditions, pH 3.5 [Li 2012]; 85-90 °C (the enzyme retains nearly 100% of its original activity over 120 min of incubation) [Li 2012]; 90 °C (pH 3.5-4.5, 1 or 2 h, more than 80% of the maximum activity is retained) [Li 2012]; 95 °C (50% activity remains after incubation for 60 min) [Li 2012]
Cloning in Thermofilum pendens: expression in Escherichia coli [Li 2012]
Purification in Thermofilum pendens: Tpen_1494 is ligated into p6xHis119 downstream of the BLMA promoter to create p6xHisTpbgl. Recombinant Tpbgl, with eight additional amino acids (Met-Glu-(His)6) at the N-terminus, is expressed in Escherichia coli harboring p6xHisTpbgl [Li 2012]
Names used in Thermofilum pendens: Tpbgl [Li 2012]; Tpen_1494 (locus name) [Li 2012]

Protein in Mycothermus thermophilus: studied in [Zanoelo 2004]
Substrates and products in Mycothermus thermophilus: 4-nitrophenyl alpha-L-arabinofuranoside + H2O -> 4-nitrophenol + alpha-L-arabinofuranose [Zanoelo 2004]; 4-nitrophenyl beta-D-galactopyranoside + H2O -> 4-nitrophenol + beta-D-galactopyranose [Zanoelo 2004]; 4-nitrophenyl beta-D-glucopyranoside + H2O -> 4-nitrophenol + D-glucose [Zanoelo 2004]; 4-nitrophenyl beta-D-xylopyranoside + H2O -> 4-nitrophenol + D-xylose [Zanoelo 2004]; cellobiose + H2O -> 2 D-glucose [Zanoelo 2004]; lactose + H2O -> D-glucose + D-galactose [Zanoelo 2004]; laminaribiose + H2O -> 2 D-glucose [Zanoelo 2004]
Activators (+) in Mycothermus thermophilus: D-galactose (50 mM, 123% of initial activity) [Zanoelo 2004]; D-glucose (50 mM, 204% of initial activity, activating constant 36.7 mM) [Zanoelo 2004]; D-xylose (50 mM, 191% of initial activity, activating constant 43.2 mM) [Zanoelo 2004]; mannose, fructose, ribose, galactose, sorbose, arabinose, maltose and sucrose are without effect [Zanoelo 2004]
Inhibitors (-) in Mycothermus thermophilus: cellobiose (50 mM, 24% residual activity) [Zanoelo 2004]; mannose, fructose, ribose, galactose, sorbose, arabinose, maltose and sucrose are without effect [Zanoelo 2004]
KM in Mycothermus thermophilus: 0.29 mM for 4-nitrophenyl beta-D-glucopyranoside (pH 6.5, 60°C) [Zanoelo 2004]; 1.26 mM for 4-nitrophenyl beta-D-glucopyranoside (presence of D-glucose, pH 6.5, 60°C) [Zanoelo 2004]; 1.33 mM for 4-nitrophenyl beta-D-glucopyranoside (presence of D-xylose, pH 6.5, 60°C) [Zanoelo 2004]; 1.61 mM for cellobiose (pH 6.5, 60°C) [Zanoelo 2004]
Specific activity in Mycothermus thermophilus: 0.7 µmol/min/mg (substrate 4-nitrophenyl alpha-D-arabinopyranoside, pH 6.5, 60°C) [Zanoelo 2004]; 0.9 µmol/min/mg (substrate lactose, pH 6.5, 60°C) [Zanoelo 2004]; 1.4 µmol/min/mg (substrate 4-nitrophenyl beta-D-xylopyranoside, pH 6.5, 60°C) [Zanoelo 2004]; 1.6 µmol/min/mg (substrate laminaribiose, pH 6.5, 60°C) [Zanoelo 2004]; 1.8 µmol/min/mg (substrate 4-nitrophenyl beta-D-galactopyranoside, pH 6.5, 60°C) [Zanoelo 2004]; 3.8 µmol/min/mg (substrate cellobiose, pH 6.5, 60°C) [Zanoelo 2004]; 9.1 µmol/min/mg (substrate 4-nitrophenyl beta-D-glucopyranoside, pH 6.5, 60°C) [Zanoelo 2004]
Expression in Mycothermus thermophilus: down-regulated (addition of glucose to avicel or cellobiose culture media drastically represses the production of enzyme) [Zanoelo 2004]
Source tissue in Mycothermus thermophilus: mycelium [Zanoelo 2004]
Post-translational modification in Mycothermus thermophilus: glycoprotein (15% carbohydrate content) [Zanoelo 2004]
Subunits in Mycothermus thermophilus: monomer (1 * 42000, SDS-PAGE) [Zanoelo 2004]
Molecular weight in Mycothermus thermophilus: 39000 Da (gel filtration) [Zanoelo 2004]
pH optimum in Mycothermus thermophilus: 6.5 [Zanoelo 2004]
Temperature optimum in Mycothermus thermophilus: 60 °C [Zanoelo 2004]
Temperature range in Mycothermus thermophilus: 55 °C (90% of maximum activity) [Zanoelo 2004]; 65 °C (10% of maximum activity) [Zanoelo 2004]
pI in Mycothermus thermophilus: 6.5 (isoelectric focusing) [Zanoelo 2004]
pH stability in Mycothermus thermophilus: 5-8 (25°C, stable up to 1 h) [Zanoelo 2004]
Thermal stability in Mycothermus thermophilus: 50 °C (stable up to 1 h) [Zanoelo 2004]; 55 °C (half-life 20 min) [Zanoelo 2004]

Protein in Talaromyces funiculosus: studied in [Kantham 1985a, Kantham 1985b, Sorensen 2013]
Natural substrates and products in Talaromyces funiculosus: 4-O-beta-D-glucopyranosyl-D-glucose + H2O -> beta-D-glucose + D-glucose (cellobiose) [Kantham 1985b]; 6-O-beta-D-glucopyranosyl-D-glucose + H2O -> beta-D-glucose + D-glucose (gentiobiose) [Kantham 1985b]; cellopentaose + 4 H2O -> 5 D-glucose [Kantham 1985b]; cellotetraose + 3 H2O -> 4 D-glucose [Kantham 1985b]; cellotriose + 2 H2O -> 3 D-glucose [Kantham 1985b]; laminarin + H2O -> beta-D-glucose + ? (low activity) [Kantham 1985b]
Substrates and products in Talaromyces funiculosus: 4-nitrophenyl beta-D-glucopyranoside + H2O -> 4-nitrophenol + D-glucopyranose [Kantham 1985a, Kantham 1985b, Sorensen 2013]; (2-hydroxymethylphenyl)-beta-D-glucopyranoside + H2O -> 2-hydroxymethylphenol + beta-D-glucose (low activity) [Kantham 1985b]; (2-hydroxymethylphenyl)-beta-D-glucopyranoside + H2O -> 2-hydroxymethylphenol + beta-D-glucose (salicin) [Kantham 1985b]; methyl-beta-D-glucoside + H2O -> beta-D-glucose + methanol (very low activity) [Kantham 1985b]; phenyl-beta-D-glucoside + H2O -> phenol + beta-D-glucose [Kantham 1985b]; cellobiose + H2O -> 2 beta-D-glucose [Sorensen 2013]
Activators (+) in Talaromyces funiculosus: Isopropanol (4fold activation by preincubation with 80%, v/v) [Kantham 1985b]
Inhibitors (-) in Talaromyces funiculosus: beta-D-glucose (competitive inhibition, Ki: 0.9 mM) [Kantham 1985b]; D-glucono-1,5-lactone (competitive inhibition, Ki: 0.03 mM) [Kantham 1985b]; D-glucose [Sorensen 2013]
Ki in Talaromyces funiculosus: 1.5 mM for D-glucose (pH and temperature not specified in the publication) [Sorensen 2013]
KM in Talaromyces funiculosus: 0.001 mM for 4-nitrophenyl-beta-D-glucopyranoside (isoform II) [Kantham 1985b]; 0.002 mM for cellobiose [Kantham 1985b]; 0.002 mM for 4-nitrophenyl-beta-D-glucopyranoside [Kantham 1985b]; 0.057 mM for 4-nitrophenyl beta-D-glucopyranoside (pH and temperature not specified in the publication) [Sorensen 2013]
Specific activity in Talaromyces funiculosus: 178 µmol/min/mg [Kantham 1985a]
Localisation in Talaromyces funiculosus: extracellular [Kantham 1985a]; extracellular (absorption of enzyme to mycelium, if cells grown on glucose medium) [Kantham 1985b]
Source tissue in Talaromyces funiculosus: cell culture [Kantham 1985a, Kantham 1985b]
Post-translational modification in Talaromyces funiculosus: glycoprotein (10.7% carbohydrate content, w/w, isoform I) [Kantham 1985b]
Subunits in Talaromyces funiculosus: dimer (2 * 120000, SDS-PAGE, isoform I) [Kantham 1985b]
Molecular weight in Talaromyces funiculosus: 18000 Da (gel filtration, isoform II) [Kantham 1985b]; 120000 Da (2 * 120000, SDS-PAGE, isoform I) [Kantham 1985b]; 230000 Da (gel filtration, isoform I) [Kantham 1985b]
pH optimum in Talaromyces funiculosus: 4.5-5 [Sorensen 2013]
Temperature optimum in Talaromyces funiculosus: 60 °C [Sorensen 2013]
Stability in Talaromyces funiculosus: bovine serum albumin required for stabilizing the enzyme preparation [Kantham 1985b]; marked instability after purification [Kantham 1985b]
Storage in Talaromyces funiculosus: -20°C, stable for months in solution [Kantham 1985b]
Purification in Talaromyces funiculosus: to homogeneity, preparative electrophoresis, 2 isoforms [Kantham 1985a, Kantham 1985b]

References:
[Honda 1988] Honda, H.; Saito, T.; Iijima, S.; Kobayashi, T. Molecular cloning and expression of a beta-glucosidase gene from Ruminococcus albus in Escherichia coli (1988), Enzyme Microb. Technol., 10, 559-562.
[Kantham 1985a] Kantham, L.; Vartak, H.G.; Jagannathan, V. beta-Glucosidase of Penicillium funiculosum. I. Purification (1985), Biotechnol. Bioeng., 27, 781-785.
[Kantham 1985b] Kantham, L.; Jagannathan, V. beta-Glucosidase of Penicillium funiculosum. II: Properties and mycelial binding (1985), Biotechnol. Bioeng., 23, 786-791.
[Ohmiya 1985] Ohmiya, K.; Shirai, M.; Kurachi, Y.; Shimizu, S. Isolation and properties of beta-glucosidase from Ruminococcus albus (1985), J. Bacteriol., 161, 432-434.
[Jeoh 2005] Jeoh, T.; Baker, J.O.; Ali, M.K.; Himmel, M.E.; Adney, W.S. beta-D-Glucosidase reaction kinetics from isothermal titration microcalorimetry (2005), Anal. Biochem., 347, 244-253.
[Hayase 2008] Hayase, M.; Maekawa, A.; Yubisui, T.; Minami, Y. Properties, intracellular localization, and stage-specific expression of membrane-bound beta-glucosidase, BglM1, from Physarum polycephalum (2008), Int. J. Biochem. Cell Biol., 40, 2141-2150.
[Harnpicharnchai 2008] Harnpicharnchai, P.; Champreda, V.; Sornlake, W.; Eurwilaichitr, L. A thermotolerant beta-glucosidase isolated from an endophytic fungi, Periconia sp., with a possible use for biomass conversion to sugars (2008), Protein Expr. Purif., 67, 61-69.
[Korotkova 2009] Korotkova, O.G.; Semenova, M.V.; Morozova, V.V.; Zorov, I.N.; Sokolova, L.M.; Bubnova, T.M.; Okunev, O.N.; Sinitsyn, A.P. Isolation and properties of fungal beta-glucosidases (2009), Biochemistry, 74, 569-577.
[Su 2009] Su, J.; Xu, J.; Yu, H.; He, Y.; Lu, W.; Lin, G. Properties of a novel beta-glucosidase from Fusarium proliferatum ECU2042 that converts ginsenoside Rg3 into Rh2 (2009), J. Mol. Catal. B, 57, 278-283.
[Li 2012] Li, D.; Li, X.; Dang, W.; Tran, P.L.; Park, S.H.; Oh, B.C.; Hong, W.S.; Lee, J.S.; Park, K.H. Characterization and application of an acidophilic and thermostable beta-glucosidase from Thermofilum pendens (2012), J. Biosci. Bioeng., 115, 490-496.
[Yan 2013] Yan, S.; Wu, G. Prediction of optimal pH in hydrolytic reaction of beta-glucosidase (2013), Appl. Biochem. Biotechnol., 169, 1884-1894.
[Sorensen 2013] Sorensen, A.; Luebeck, M.; Luebeck, P.S.; Ahring, B.K. Fungal beta-glucosidases: a bottleneck in industrial use of lignocellulosic materials (2013), Biomolecules, 3, 612-631.
[Singhania 2013] Singhania, R.R.; Patel, A.K.; Sukumaran, R.K.; Larroche, C.; Pandey, A. Role and significance of beta-glucosidases in the hydrolysis of cellulose for bioethanol production (2013), Biores. Technol., 127, 500-507.
[Zanoelo 2004] Zanoelo, F.F.; Polizeli, M.d.e. .L.; Terenzi, H.F.; Jorge, J.A. Beta-glucosidase activity from the thermophilic fungus Scytalidium thermophilum is stimulated by glucose and xylose (2004), FEMS Microbiol. Lett., 240, 137-143 .